Regulated entity: 3-oxotetradecanoyl-CoA
Type: small molecule
Organism: Homo sapiens
Identifier: CHEBI:28726

Curated causal relations that act on it:
- Trifunctional enzyme (complex: HADHA, HADHB) up-regulates the quantity of 3-oxotetradecanoyl-CoA (small molecule) by chemical modification.
  Evidence (PMID 29551309; Homo sapiens): The second step in the β-oxidation of fatty acids is the hydration of the trans-double bond to generate a 3-l-hydroxyacyl-coA ester, catalyzed by enoyl-coA hydratase. In the third step, 3-l-hydroxyacyl-coA dehydrogenase catalyzes the oxidation of the 3-l-hydroxyacyl-coA ester to a 3-ketoacyl-coA intermediate while NADH is generated from NAD+. The fourth and final step is the thiolytic cleavage of the chain by a ketothiolase, generating acetyl-coA and a fatty-acyl-coA two carbon atoms shorter. This shortened acyl-coA ester may start again the oxidation cycle. (Fig. 3) In humans, a single enzyme catalyzes the three last steps in the β-oxidation of long-chain fatty acids, the mitochondrial trifunctional protein (MTP) complex
- (S)-3-hydroxytetradecanoyl-CoA (small molecule) up-regulates the quantity of 3-oxotetradecanoyl-CoA (small molecule) as its precursor.
  Evidence (PMID 29551309; Homo sapiens): The second step in the β-oxidation of fatty acids is the hydration of the trans-double bond to generate a 3-l-hydroxyacyl-coA ester, catalyzed by enoyl-coA hydratase. In the third step, 3-l-hydroxyacyl-coA dehydrogenase catalyzes the oxidation of the 3-l-hydroxyacyl-coA ester to a 3-ketoacyl-coA intermediate while NADH is generated from NAD+. The fourth and final step is the thiolytic cleavage of the chain by a ketothiolase, generating acetyl-coA and a fatty-acyl-coA two carbon atoms shorter. This shortened acyl-coA ester may start again the oxidation cycle. (Fig. 3) In humans, a single enzyme catalyzes the three last steps in the β-oxidation of long-chain fatty acids, the mitochondrial trifunctional protein (MTP) complex
- Trifunctional enzyme (complex: HADHA, HADHB) down-regulates the quantity of 3-oxotetradecanoyl-CoA (small molecule) by chemical modification.
  Evidence (PMID 29551309; Homo sapiens): The second step in the β-oxidation of fatty acids is the hydration of the trans-double bond to generate a 3-l-hydroxyacyl-coA ester, catalyzed by enoyl-coA hydratase. In the third step, 3-l-hydroxyacyl-coA dehydrogenase catalyzes the oxidation of the 3-l-hydroxyacyl-coA ester to a 3-ketoacyl-coA intermediate while NADH is generated from NAD+. The fourth and final step is the thiolytic cleavage of the chain by a ketothiolase, generating acetyl-coA and a fatty-acyl-coA two carbon atoms shorter. This shortened acyl-coA ester may start again the oxidation cycle. (Fig. 3) In humans, a single enzyme catalyzes the three last steps in the β-oxidation of long-chain fatty acids, the mitochondrial trifunctional protein (MTP) complex